Pathway: urea degradation
Organism: Synechococcus sp. (strain CC9605)

Class: Nitrogen metabolism

Sub-pathway: CO(2) and NH(3) from urea (urease route)
Step 1 of 1: Urease subunit gamma, gene ureA (Syncc9605_2625), UniProt Q3AGD2, EC 3.5.1.5
  urea + 2 H2O + H(+) = hydrogencarbonate + 2 NH4(+) [RHEA:20557]
  Location: Cytoplasm
  Evidence for the pathway: by sequence model
Step 1 of 1: Urease subunit beta, gene ureB (Syncc9605_2626), UniProt Q3AGD1, EC 3.5.1.5
  urea + 2 H2O + H(+) = hydrogencarbonate + 2 NH4(+) [RHEA:20557]
  Location: Cytoplasm
  Evidence for the pathway: by sequence model
Step 1 of 1: Urease subunit alpha, gene ureC (Syncc9605_2627), UniProt Q3AGD0, EC 3.5.1.5
  urea + 2 H2O + H(+) = hydrogencarbonate + 2 NH4(+) [RHEA:20557]
  Cofactors: Ni cation
  Location: Cytoplasm
  Evidence for the pathway: by sequence model
